# ATP + Phenylpyruvate + Peptidyl-carrier protein <=> AMP + Diphosphate + 3-Pheny-2-oxopropanoyl-[pcp]
KEGG reaction R13510

## Equation
ATP + Phenylpyruvate + Peptidyl-carrier protein <=> AMP + Diphosphate + 3-Pheny-2-oxopropanoyl-[pcp]

## Compounds
- ATP (C00002, C10H16N5O13P3)
- Diphosphate (C00013, H4P2O7)
- AMP (C00020, C10H14N5O7P)
- Phenylpyruvate (C00166, C9H8O3)
- Peptidyl-carrier protein (C21097, HSR)
- 3-Pheny-2-oxopropanoyl-[pcp] (C23048, C9H7O2SR)

## Enzymes
- polyporic acid synthase (EC 6.4.1.11)

## Orthologs
- polyporic acid synthase (corA, hapA1_2, K28353)

## Comment
- the first step of two-step reaction (see R13509, R13510+R13511)
